cell wall biosynthesis (partial)
Organism: Schizosaccharomyces pombe
Type: Gene Ontology causal activity model

Activities:
1. protein-macromolecule adaptor activity, enabled by smi1 [mutant phenotype: PMID 34910579]
   occurs in: cell division site
   part of: fungal-type cell wall beta-glucan biosynthetic process [GO_REF:0000033]
   is constitutively upstream of step 5 (bgs1 1,3-beta-D-glucan synthase activity) [mutant phenotype: PMID 34910579]; step 2 (bgs4 1,3-beta-D-glucan synthase activity) [mutant phenotype: PMID 34910579]
2. 1,3-beta-D-glucan synthase activity, enabled by bgs4 [direct assay, evidence, mutant phenotype: GO_REF:0000002, PMID 15615781, PMID 24165938]
   occurs in: plasma membrane
   part of: fungal-type cell wall (1->3)-beta-D-glucan biosynthetic process [PMID 15615781, PMID 24165938, PMID 7592316]
3. activity of chr4 [no data found: GO_REF:0000015]
   occurs in: division septum [PMID 15449309, PMID 22905165]
   part of: mitotic division septum assembly [PMID 15449309]
   directly positively regulates (+) step 5 (bgs1 1,3-beta-D-glucan synthase activity) [no data found: GO_REF:0000015]
4. protein-macromolecule adaptor activity, enabled by sbg1 [mutant phenotype: PMID 27898700, PMID 34910579]
   occurs in: division septum [PMID 27898700]
   part of: mitotic division septum assembly [PMID 27898700, PMID 34910579]
   directly positively regulates (+) step 5 (bgs1 1,3-beta-D-glucan synthase activity) [mutant phenotype: PMID 27898700, PMID 34910579]
5. 1,3-beta-D-glucan synthase activity, enabled by bgs1 [evidence, mutant phenotype: GO_REF:0000116, PMID 12356913]
   occurs in: division septum
   output: (1->3)-beta-D-glucan (located in cell septum) [GO_REF:0000116, PMID 12356913]
   part of: fungal-type cell wall (1->3)-beta-D-glucan biosynthetic process [PMID 12356913]
6. 1,3-beta-glucanosyltransferase activity, enabled by gas1 [direct assay: PMID 21124977]
   input: (1->3)-beta-D-glucan (located in cell septum) [PMID 21124977]
   occurs in: cell septum [PMID 21124977]
   part of: fungal-type cell wall (1->3)-beta-D-glucan biosynthetic process [PMID 21124977]
7. branched 1,3-beta-D-glucan synthase activity, enabled by ghs2 [mutant phenotype: PMID 42786154]
   input: (1->3)-beta-D-glucan [GO_REF:0000033]
   occurs in: fungal-type cell wall
   part of: (1->6)-beta-D-glucan biosynthetic process (part of fungal-type cell wall polysaccharide biosynthetic process) [GO_REF:0000033]
8. 1,3-beta-D-glucan synthase activity, enabled by bgs3 [evidence: GO_REF:0000002]
   (1->3)-beta-D-glucan + UDP-alpha-D-glucose(2-) => (1->3)-beta-D-glucan + UDP(3-) [GO_REF:0000002]
   occurs in: plasma membrane [GO_REF:0000033]
   part of: (1->3)-beta-D-glucan biosynthetic process (part of fungal-type cell wall polysaccharide biosynthetic process) [GO_REF:0000002]
9. 1,3-beta-glucanosyltransferase activity, enabled by gas2 [direct assay: PMID 21124977]
   occurs in: cell septum
   part of: fungal-type cell wall (1->3)-beta-D-glucan biosynthetic process [PMID 21124977]
   small-molecule activator (+): (1->3)-beta-D-glucan (located in cell septum)

Gene products: bgs1, bgs3, bgs4, chr4, gas1, gas2, ghs2, sbg1, smi1